patellamide C precursor peptide containing thiazole residues (cpd47703) in ModelSEED biochemistry

formula C37H46N8O6S2, charge 0, mass 762.94; SMILES CC[C@H](C)[C@@H]1NC(=O)c2csc(n2)[C@H](C)NC(=O)[C@H]2N=C(O[C@@H]2C)[C@H](C(C)C)NC(=O)c2csc(n2)[C@H](Cc2ccccc2)NC(=O)[C@H]2N=C1O[C@@H]2C; InChIKey CFXBLGFMQUFLKS-MOUMKGTBSA-N

MetaCyc CPD-22794

Formed in:
- 2 O2 + prepatellamide C containing thiazoline residues => 2 H2O2 + patellamide C precursor peptide containing thiazole residues (rxn59824)
Consumed in:
- patellamide C precursor peptide containing thiazole residues <=> Patellamide C (rxn59419)